L-methionine biosynthesis via de novo pathway in Thermus thermophilus

Class: Amino-acid biosynthesis

Sub-pathway: L-homoserine from L-aspartate
Step 1 of 3: Aspartokinase, gene ask, UniProt P61489, EC 2.7.2.4
  L-aspartate + ATP = 4-phospho-L-aspartate + ADP [RHEA:23776] PMID:16232547, PMID:7773416
  Regulation: Inhibited by threonine.
